Ligation of ICAM-1 on human aortic valve interstitial cells induces the osteogenic response: a critical role of the Notch1–NFKB pathway in BMP-2 expression
Ligation of ICAM-1 on human aortic valve interstitial cells induces the osteogenic response: a critical role of the Notch1–NF-κB pathway in BMP-2 expression. Dong Wang, et al. Biochim Biophys Acta. ;1843(11):2744-2753. PMC4157971, F7

The engagement of a ligand with ICAM-1 activates NF-κB through Notch1-dependent and -independent mechanisms. Activated NF-κB initiates BMP-2 expression to increase BMP-2 protein levels. A pre-exposure to LPS up-regulates ICAM-1 levels on cell surfaces and augments ICAM-1-mediated BMP-2 response.

Text mining of the figure suggests these Homo sapiens genes: TLR4, BMP2, NOTCH1
